Curated chemical-gene interactions, Comparative Toxicogenomics Database
Organism: Homo sapiens

The compound results in increased activity of protein:
- AHR (PMID 28336214)

The compound results in decreased secretion of protein:
- FGF1 (PMID 16392031)

Interactions in context:
- the compound promotes the reaction [MAPT protein binds to MAPT protein] (PMID 31678113)

Effects on cell and tissue processes:
- the compound affects cellular calcium ion homeostasis, in Neurons (PMID 33713149)
- [the compound promotes the reaction [MAPT protein binds to MAPT protein]] which results in increased cytolysis, in Erythrocytes (PMID 31678113)
- [sodium arsenite affects heterocycle metabolic process] which results in decreased abundance of the compound, in Hep G2 Cells (PMID 38734222)

Compound: Quinolinic Acid (MeSH D017378)
